Osteocalcin (bglap) hormone produced by osteoblasts binds Gpr158 receptor and regulates brain development (Mouse).
GO-CAM causal activity model. Organism: Mus musculus.
Gene products: Bglap, Ggcx, Gpr158

Steps, upstream to downstream:
1. gamma-glutamyl carboxylase activity, enabled by Ggcx [mutant phenotype: PMID 25264202]
   input: Bglap [PMID 25264202]
   part of: negative regulation of neurotransmitter secretion [PMID 25264202]
   directly negatively regulates (-) step 2 (Bglap hormone activity)

2. hormone activity, enabled by Bglap [direct assay: PMID 24074871, PMID 28851741]
   occurs in: extracellular region [PMID 24074871]
   part of: brain development (part of cognition (part of positive regulation of neurotransmitter secretion)) [PMID 24074871]
   provides input for step 3 (Gpr158 transmembrane signaling receptor activity) [direct assay: PMID 28851741]

3. transmembrane signaling receptor activity, enabled by Gpr158 [direct assay: PMID 28851741]
   occurs in: plasma membrane [PMID 30546127]
   part of: brain development (part of cognition (part of positive regulation of neurotransmitter secretion)) [PMID 28851741]